A Protein in the Hippo Signaling Pathway Serves as a Point of Cross-talk to the mTOR Signaling Pathway♦
A Protein in the Hippo Signaling Pathway Serves as a Point of Cross-talk to the mTOR Signaling Pathway♦. J Biol Chem. 2015 Aug 7;290(32):19402-19402. PMC4528105

In this model, mTORC2 inhibits the YAP-negative regulator AMOTL2 by phosphorylating serine 760. This phosphorylation event blocks AMOTL2 binding to the transcription factor YAP, permitting nuclear translocation and subsequent activation of YAP target genes.

Candidate Homo sapiens genes, from OCR of the figure and alias matching: MST1, LATS1, LATS2, AMOTL2, RICTOR, MTOR
